Gene cluster studied by experiment.
Organism: Bifidobacterium animalis subsp. lactis
Genome: CP001515.1, 1845783-1858407
Loci: balac_1566-balac_1573
Evidence: RT-qPCR
PMID: 23663691

Genes in order:

Balac_1566, 1-1605 (+): CAZyme, GH13_44
Balac_1567, 2051-4249 (+): CAZyme, GH77
Balac_1568, 4721-5323 (-): transporter, TC 9.B.28.1.3
Balac_1569, 5642-6478 (-): transporter, TC 3.A.1.1.45
Balac_1570, 6478-7332 (-): transporter, TC 3.A.1.1.45
Balac_1571, 7795-8805 (+): transcription factor, LacI,DBD-SUPERFAMILY + 0036955
Balac_1572, 9157-10491 (-): transporter, TC 3.A.1.1.45
Balac_1573, 10850-12625 (+): CAZyme, GH13_30

The entry described above is starch degradation locus of Bifidobacterium animalis subsp. lactis (PUL0275).